Type: protein
Organism: Homo sapiens

Curated causal relations that act on it:
1. GNB/GNG (complex: GNG2, GNB1) up-regulates [this protein].
  Evidence (PMID 23994464): However, it was later shown that other PLCβ isoforms (particularly PLCβ2 and PLCβ3) can also be directly activated by Gβγ subunits
2. GNB1 (Guanine nucleotide-binding protein G(I)/G(S)/G(T) subunit beta-1) up-regulates [this protein] by binding.
  Evidence (PMID 1465133; Homo sapiens): Activation of plc-beta 2 by beta gamma subunits may be an important mechanism by which pertussis toxin-sensitive g proteins stimulate plc.

Regulated entity: PLCB2
Identifier: Q00722
Protein name: 1-phosphatidylinositol 4,5-bisphosphate phosphodiesterase beta-2